# UDP-N-acetyl-alpha-D-muramoyl-L-alanyl-L-glutamate L-glutamate-epimerase
KEGG reaction R12271

[Equation]
ATP + UDP-N-acetyl-alpha-D-muramoyl-L-alanyl-L-glutamate + H2O <=> AMP + Diphosphate + UDP-N-acetylmuramoyl-L-alanyl-D-glutamate

[Compounds]
H2O (C00001, H2O)
ATP (C00002, C10H16N5O13P3)
Diphosphate (C00013, H4P2O7)
AMP (C00020, C10H14N5O7P)
UDP-N-acetylmuramoyl-L-alanyl-D-glutamate (C00692, C28H43N5O23P2)
UDP-N-acetyl-alpha-D-muramoyl-L-alanyl-L-glutamate (C22053, C28H43N5O23P2)

[Substrate-product pairs]
UDP-N-acetylmuramoyl-L-alanyl-D-glutamate / UDP-N-acetyl-alpha-D-muramoyl-L-alanyl-L-glutamate (RC03309)

[Pathways]
Peptidoglycan biosynthesis (map00550)
Metabolic pathways (map01100)

[Enzymes]
UDP-N-acetyl-alpha-D-muramoyl-L-alanyl-L-glutamate epimerase (EC 5.1.1.23)

[Orthologs]
UDP-N-acetyl-alpha-D-muramoyl-L-alanyl-L-glutamate epimerase (murL, K23170)
